Pathway figure: Mutated APOB-mediated impaired VLDL assembly-secretion-degradation pathway
Paper: Current and Emerging Issues in Familial Hypobetalipoproteinemia-related Steatotic Liver Diseases. Tian-Wen Lou, et al. J Clin Transl Hepatol. 2025 Dec 28;13(12). PMC12745358, F2
Possible Homo sapiens genes, matched automatically to the figure's text: TG, MTTP, APOB

Caption: APOB mutations reduce its synthesis, enhance intracellular degradation, and impair its ability to bind triglycerides and cholesteryl esters, leading to decreased VLDL assembly and secretion. Concurrently, the secreted VLDL particles exhibit structural defects, resulting in enhanced vascular clearance and reduced plasma levels. Meanwhile, failed VLDL export increases intracellular triglyceride deposition. APOB, apolipoprotein B; TG, triglyceride; CE, cholesterol esters; MTTP, microsomal triglyceride transfer protein; VLDL, very low-density lipoprotein; IDL, intermediate-density lipoprotein; LDL, low-density lipoprotein
